# Cobitolimod
KEGG drug group DG03213

[Members]
* D12275  Cobitolimod (USAN/INN)
* D12276  Cobitolimod sodium (USAN)
